MNXR171132: reaction in the MetaNetX namespace

Reaction: formate (MNXM39) + NADP(+) (MNXM5) + (16R)-deshydroxymethyl-stemmadenine (MNXM746790) = NADPH (MNXM738702) + 3,17-didehydrostemmadenine (MNXM746789) + H2O (WATER)
Mass and charge balanced.
Compounds:
- formate (MNXM39; chebi:15740), CHO2, charge -1, SMILES [H]C(=O)[O-]
- NADP(+) (MNXM5; chebi:58349), C21H25N7O17P3, charge -3, SMILES NC(=O)C1=CC=C[N+]([C@@H]2O[C@H](COP(=O)([O-])OP(=O)([O-])OC[C@H]3O[C@@H](N4C=NC5=C4N=CN=C5N)[C@H](OP(=O)([O-])[O-])[C@@H]3O)[C@@H](O)[C@H]2O)=C1
- (16R)-deshydroxymethyl-stemmadenine (MNXM746790; chebi:142670), C20H25N2O2, charge 1, SMILES C/C=C1/C[NH+]2CCC3=C(NC4=C3C=CC=C4)[C@H](C(=O)OC)[C@H]1CC2
- NADPH (MNXM738702; chebi:57783), C21H26N7O17P3, charge -4, SMILES NC(=O)C1=CN([C@@H]2O[C@H](COP(=O)([O-])OP(=O)([O-])OC[C@H]3O[C@@H](N4C=NC5=C4N=CN=C5N)[C@H](OP(=O)([O-])[O-])[C@@H]3O)[C@@H](O)[C@H]2O)C=CC1
- 3,17-didehydrostemmadenine (MNXM746789; chebi:142668), C21H23N2O3, charge 1, SMILES C/C=C1/C[N+]2=CC[C@@H]1[C@](C=O)(C(=O)OC)C1=C(CC2)C2=C(C=CC=C2)N1
- H2O (WATER; mnx:WATER), H2O, charge 0, SMILES [H]O[H]

The same reaction in each source database:
- Rhea 58528: 3,17-didehydrostemmadenine + NADPH + H2O = (16R)-deshydroxymethyl-stemmadenine + formate + NADP(+)
